1-(11Z,14Z-eicosadienoyl)-2-(9Z,12Z-octadecatrienoyl)-sn-glycero-3-phosphoserine (cpd25238) in ModelSEED biochemistry

formula C44H77NO10P, charge -1, mass 811.0; SMILES CCCCC/C=C\C/C=C\CCCCCCCCCC(=O)OC[C@H](COP(=O)([O-])OC[C@H]([NH3+])C(=O)[O-])OC(=O)CCCCCCC/C=C\C/C=C\CCCCC; InChIKey NNYPFOOHJLLINH-VVYHXBNCSA-M

Synonyms: 1-(11Z,14Z-icosadienoyl)-2-(9Z,12Z-octadecatrienoyl)-sn-glycero-3-phosphoserine; 1-20:2-2-18:2-phosphatidylserine; 20:2-18:2-PS; phosphatidyl-L-serine (1-20:2-2-18:2)

MetaCyc CPD-8401

Formed in:
- H2O [inside] + ATP [inside] + 1-(11Z,14Z-eicosadienoyl)-2-(9Z,12Z-octadecatrienoyl)-sn-glycero-3-phosphoserine [inside] => ADP [inside] + Phosphate [inside] + H+ [inside] + 1-(11Z,14Z-eicosadienoyl)-2-(9Z,12Z-octadecatrienoyl)-sn-glycero-3-phosphoserine [outside] (rxn18329, EC 3.6.3.1)
- L-Serine + 1-(11Z,14Z-eicosadienoyl)-2-(9Z,12Z-octadecadienoyl)-sn-glycero-3-phosphoethanolamine <=> Aminoethanol + 1-(11Z,14Z-eicosadienoyl)-2-(9Z,12Z-octadecatrienoyl)-sn-glycero-3-phosphoserine (rxn23690, EC 2.7.8.29)
Consumed in:
- H+ + 1-(11Z,14Z-eicosadienoyl)-2-(9Z,12Z-octadecatrienoyl)-sn-glycero-3-phosphoserine => CO2 + 1-(11Z,14Z-eicosadienoyl)-2-(9Z,12Z-octadecadienoyl)-sn-glycero-3-phosphoethanolamine (rxn36973, EC 4.1.1.65)